Kinetic measurements of one enzymatic reaction
Escherichia coli: 2-dehydropantoate 2-reductase (EC 1.1.1.169), panE (P0A9J4). Source: Substrate specificity and kinetic isotope effect analysis of the Eschericia coli ketopantoate reductase (PMID 14503879).
  - forward direction; rate law Michaelis-Menten; pH 7.5, 25 °C; concentration(NADPH) 0.0002 M, concentration(alpha-Ketovaline) 0.001 M, Vmax/Km(alpha-Ketovaline) 0.005333 l g^-1 s^-1, Vmax 4.667e-05 ± 1.667e-06 mol s^-1 g^-1, Km(alpha-Ketovaline) 0.0087 ± 0.0012 M
Escherichia coli: ketol-acid reductoisomerase (EC 1.1.1.86), ilvC (P05793). Source: Probing the mechanism of the bifunctional enzyme ketol-acid reductoisomerase by site-directed mutagenesis of the active site (PMID 15654896).
  - forward direction; cofactor Mg2+; rate law Michaelis-Menten; recombinant; pH 8, 37 °C; concentration(Mg2+) 0.01 M, kcat 0.182 ± 0.007 s^-1, Km(alpha-Ketovaline) 0.00691 ± 0.00058 M, Vmax 3.067e-06 ± 1.167e-07 katal g^-1, concentration(NADPH) 0.00022 M, kcat/Km(alpha-Ketovaline) 26 ± 1 M^-1 s^-1

Reaction: H+ + NADPH + alpha-Ketovaline <-> NADP+ + Hydroxyisovalerate (SABIO-RK)